Drug: Zinostatin (USAN/INN)
KEGG drug D02046
Also called: Neocarzinostatin (JAN)

## Properties
- Formula: C35H35NO12
- Exact mass: 661.2159
- Mol weight: 661.65
- Source: Streptomyces carzinostaticus

## Efficacy
- Antineoplastic

## Targets
- DNA

## Comment
- natural product
- Chemical structure group: DG02868

## Cross-references
- CAS: 9014-02-2
- PubChem: 7849108
- LigandBox: D02046
- J-GLOBAL: J2.290J
